Possible Homo sapiens genes, matched automatically to the figure's text: FYN, PLCB1, PLCB3, APOE, ACTN2, PLCB2, SP1, MAPK3, ITGB1, RAC1, CALM2, CALM3, CALM1, CREB1, CAMK4

Caption: Transcriptional regulation network centered on SP1 involves many genes of interest from pathways enriched in memory impairment. Green arrows indicate positive regulatory effects, red arrows indicate negative regulatory effects, and gray arrows indicate unspecified regulatory effects.*Primary image generated with the MetaCore software (GeneGo, Inc.)
Paper: Genome-wide pathway analysis of memory impairment in the Alzheimer’s Disease Neuroimaging Initiative (ADNI) cohort implicates gene candidates, canonical pathways, and networks. Vijay K Ramanan, et al. Brain Imaging Behav. 2012 Dec;6(4):634-648. PMC3713637, Fig. 4
Pathway figure: Transcriptional regulation network centered on SP1 involves many genes of interest from pathways enriched in memory impairment
